SBML model, repository biomodels-net/path2models: Protein digestion and absorption

Organism: Homo sapiens
Annotated as: KEGG hsa04974, GO:0044256, GO:0050892

Model of “Protein digestion and absorption” in “Homo sapiens (human)”
Protein is a dietary component essential for nutritional homeostasis in humans. Normally, ingested protein undergoes a complex series of degradative processes following the action of gastric, pancreatic and small intestinal enzymes. The result of this proteolytic activity is a mixture of amino acids and small peptides. Amino acids (AAs) are transported into the enterocyte (intestinal epithelial cell) by a variety of AA transporters that are specific for cationic (basic) AA, neutral AA, and anionic (acidic) AA. Small peptides are absorbed into enterocytes by the PEPT1 transporter. Inside enterocytes peptides are hydrolyzed, and the resulting amino acids are released together with those absorbed by AA transporters into blood via multiple, basolateral, AA transporters. Hydrolysis-resistant peptides, however, are transported out of the cells by a basolateral peptide transporter that has not been identified molecularly.
Original Entry
KGML comment: “Creation date: May 26, 2011 16:54:54 +0900 (GMT+09:00)”
KGML version was: 0.71

Compartments: Protein digestion and absorption (size 1)

Species
- Tight junction: symbol qual_Tight_junction; KEGG hsa04530; GO:0005923. Original Kegg Entry Tight junction - Homo sapiens (human)
- SLC1A1: symbol qual_SLC1A1; KEGG hsa:6505; GeneID 6505; OMIM:133550; Ensembl ENSG00000106688; UniProt P43005 SLC1A1; hgnc HGNC:10939. Original Kegg Entry Description for “SLC1A1, EAAC1, EAAT3”: solute carrier family 1 (neuronal/epithelial high affinity glutamate transporter, system Xag), member 1
- SLC7A9: symbol qual_SLC7A9; KEGG hsa:11136; GeneID 11136; OMIM:604144; Ensembl ENSG00000021488; UniProt P82251 SLC7A9; hgnc HGNC:11067. Original Kegg Entry Description for “SLC7A9, BAT1, CSNU3, FLJ94301”: solute carrier family 7 (glycoprotein-associated amino acid transporter light chain, bo,+ system), member 9
- SLC7A8: symbol qual_SLC7A8; KEGG hsa:23428; GeneID 23428; OMIM:604235; Ensembl ENSG00000092068; UniProt Q9UHI5 SLC7A8; UniProt Q86U05 SLC7A8; UniProt Q8N424; UniProt F2Z2J4 SLC7A8. Original Kegg Entry Description for “SLC7A8, LAT2, LPI-PC1”: solute carrier family 7 (amino acid transporter light chain, L system), member 8
- SLC38A2: symbol qual_SLC38A2; KEGG hsa:54407; GeneID 54407; OMIM:605180; Ensembl ENSG00000134294; UniProt Q96QD8 SLC38A2; hgnc HGNC:13448. Original Kegg Entry Description for “SLC38A2, ATA2, KIAA1382, PRO1068, SAT2, SNAT2”: solute carrier family 38, member 2
- Na+: symbol qual_Na; KEGG C01330; CHEBI:29101. Original Kegg Entry Sodium ion All given names: Sodium cation Na+ Sodium(1+) Sodium ion Formula: Na
- L-Asp: symbol qual_LAsp; KEGG C00025; KEGG C00049; CHEBI:16015; CHEBI:17053. Original Kegg Entry Glutamate All given names: L-Glutamate L-Glutamic acid L-Glutaminic acid Glutamate Formula: C5H9NO4 L-Asp All given names: L-Aspartate L-Aspartic acid 2-Aminosuccinic acid L-Asp Formula: C4H7NO4
- Gly: symbol qual_Gly; KEGG C00037; KEGG C00041; KEGG C00183; KEGG C00123; KEGG C00073; KEGG C00407; KEGG C00079; KEGG C00078. Original Kegg Entry Gly All given names: Glycine Aminoacetic acid Gly Formula: C2H5NO2 L-alpha-Alanine All given names: L-Alanine L-2-Aminopropionic acid L-alpha-Alanine Formula: C3H7NO2 2-Amino-3-methylbutyric acid All given names: L-Valine 2-Amino-3-methylbutyric acid Formula: C5H11NO2 (2S)-alpha-Leucine All given names: L-Leucine 2-Amino-4-methylvaleric acid (2S)-alpha-2-Amino-4-methylvaleric acid (2S)-alpha-Leucine Formula: C6H13NO2 L-2-Amino-4methylthiobutyric acid All given names: L-Methionine Methionine L-2-Amino-4methylthiobutyric acid Formula: C5H11NO2S 2-Amino-3-methylvaleric acid Al
- L-Arg: symbol qual_LArg; KEGG C00062; KEGG C00047; KEGG C16138; KEGG C00491; CHEBI:16467; CHEBI:18019; CHEBI:16283. Original Kegg Entry L-Arg All given names: L-Arginine (S)-2-Amino-5-guanidinovaleric acid L-Arg Formula: C6H14N4O2 2,6-Diaminohexanoic acid All given names: L-Lysine Lysine acid 2,6-Diaminohexanoic acid Formula: C6H14N2O2 Pyrrolysine All given names: L-Pyrrolysine Pyrrolysine Formula: C12H21N3O3 L-alpha-Diamino-beta-dithiolactic acid All given names: L-Cystine L-Dicysteine L-alpha-Diamino-beta-dithiolactic acid Formula: C6H12N2O4S2
- SLC7A7: symbol qual_SLC7A7; KEGG hsa:9056; GeneID 9056; OMIM:603593; Ensembl ENSG00000155465; UniProt Q9UM01 SLC7A7; hgnc HGNC:11065. Original Kegg Entry Description for “SLC7A7, LAT3, LPI, MOP-2, Y+LAT1, y+LAT-1”: solute carrier family 7 (amino acid transporter light chain, y+L system), member 7
- L-Arg: symbol qual_LArg_1; KEGG C00047; KEGG C00062; KEGG C00135; CHEBI:18019; CHEBI:16467; CHEBI:15971. Original Kegg Entry 2,6-Diaminohexanoic acid All given names: L-Lysine Lysine acid 2,6-Diaminohexanoic acid Formula: C6H14N2O2 L-Arg All given names: L-Arginine (S)-2-Amino-5-guanidinovaleric acid L-Arg Formula: C6H14N4O2 (S)-alpha-Amino-1H-imidazole-4-propionic acid All given names: L-Histidine (S)-alpha-Amino-1H-imidazole-4-propionic acid Formula: C6H9N3O2
- Gly: symbol qual_Gly_1; KEGG C00037; KEGG C00148; KEGG C00041; KEGG C00065; KEGG C00097; KEGG C00064; KEGG C00152; KEGG C00135. Original Kegg Entry Gly All given names: Glycine Aminoacetic acid Gly Formula: C2H5NO2 2-Pyrrolidinecarboxylic acid All given names: L-Proline 2-Pyrrolidinecarboxylic acid Formula: C5H9NO2 L-alpha-Alanine All given names: L-Alanine L-2-Aminopropionic acid L-alpha-Alanine Formula: C3H7NO2 Serine All given names: L-Serine L-2-Amino-3-hydroxypropionic acid L-3-Hydroxy-alanine Serine Formula: C3H7NO3 L-2-Amino-3-mercaptopropionic acid All given names: L-Cysteine L-2-Amino-3-mercaptopropionic acid Formula: C3H7NO2S L-2-Aminoglutaramic acid All given names: L-Glutamine L-2-Aminoglutaramic acid Formu
- SLC15A1: symbol qual_SLC15A1; KEGG hsa:6564; GeneID 6564; OMIM:600544; Ensembl ENSG00000088386; UniProt P46059 SLC15A1; UniProt B2CQT6; hgnc HGNC:10920. Original Kegg Entry Description for “SLC15A1, HPECT1, HPEPT1, PEPT1”: solute carrier family 15 (oligopeptide transporter), member 1
- SLC6A19: symbol qual_SLC6A19; KEGG hsa:340024; GeneID 340024; OMIM:608893; Ensembl ENSG00000174358; UniProt Q695T7 SLC6A19; hgnc HGNC:27960. Original Kegg Entry Description for “SLC6A19, B0AT1, FLJ20680, FLJ34635, HND”: solute carrier family 6 (neutral amino acid transporter), member 19
- SLC1A5: symbol qual_SLC1A5; KEGG hsa:6510; GeneID 6510; OMIM:109190; Ensembl ENSG00000105281; UniProt Q15758 SLC1A5; UniProt B4DWS4 SLC1A5; UniProt B4DR77 SLC1A5; UniProt E9PC01 SLC1A5. Original Kegg Entry Description for “SLC1A5, AAAT, ASCT2, ATBO, FLJ31068, M7V1, M7VS1, R16, RDRC”: solute carrier family 1 (neutral amino acid transporter), member 5
- Pancreatic secretion: symbol qual_Pancreatic_secretion; KEGG hsa04972; GO:0030157. Original Kegg Entry Pancreatic secretion - Homo sapiens (human)
- PRSS: symbol qual_PRSS; KEGG hsa:5644; KEGG hsa:5645; KEGG hsa:5646; GeneID 5644; GeneID 5645; GeneID 5646; OMIM:276000; OMIM:601564. Original Kegg Entry Description for “PRSS1, DKFZp779A0837, FLJ57296, MGC120175, MGC149362, TRP1, TRY1, TRY4, TRYP1”: protease, serine, 1 (trypsin 1) (EC:3.4.21.4) Description for “PRSS2, MGC111183, MGC120174, MGC120175, TRY2, TRY8, TRYP2”: protease, serine, 2 (trypsin 2) (EC:3.4.21.4) Description for “PRSS3, MTG, PRSS4, T9, TRY3, TRY4”: protease, serine, 3 (EC:3.4.21.4)
- SLC3A1: symbol qual_SLC3A1; KEGG hsa:6519; GeneID 6519; OMIM:104614; Ensembl ENSG00000138079; UniProt Q07837 SLC3A1; hgnc HGNC:11025. Original Kegg Entry Description for “SLC3A1, ATR1, CSNU1, D2H, FLJ34681, NBAT, RBAT”: solute carrier family 3 (cystine, dibasic and neutral amino acid transporters, activator of cystine, dibasic and neutral amino acid transport), member 1
- FXYD2: symbol qual_FXYD2; KEGG hsa:23439; KEGG hsa:476; KEGG hsa:477; KEGG hsa:478; KEGG hsa:480; KEGG hsa:481; KEGG hsa:482; KEGG hsa:483. Original Kegg Entry Description for “ATP1B4”: ATPase, Na+/K+ transporting, beta 4 polypeptide Description for “ATP1A1, MGC3285, MGC51750”: ATPase, Na+/K+ transporting, alpha 1 polypeptide Description for “ATP1A2, FHM2, MGC59864, MHP2”: ATPase, Na+/K+ transporting, alpha 2 polypeptide (EC:3.6.3.9) Description for “ATP1A3, DYT12, MGC13276, RDP”: ATPase, Na+/K+ transporting, alpha 3 polypeptide Description for “ATP1A4, ATP1A1, ATP1AL2, MGC25056”: ATPase, Na+/K+ transporting, alpha 4 polypeptide (EC:3.6.3.9) Description for “ATP1B1, ATP1B, MGC1798”: ATPase, Na+/K+ transporting, beta 1 polypeptide
- Gly: symbol qual_Gly_2; KEGG C00037; KEGG C00041; KEGG C00183; KEGG C00123; KEGG C00073; KEGG C00407; KEGG C00148; KEGG C00079. Original Kegg Entry Gly All given names: Glycine Aminoacetic acid Gly Formula: C2H5NO2 L-alpha-Alanine All given names: L-Alanine L-2-Aminopropionic acid L-alpha-Alanine Formula: C3H7NO2 2-Amino-3-methylbutyric acid All given names: L-Valine 2-Amino-3-methylbutyric acid Formula: C5H11NO2 (2S)-alpha-Leucine All given names: L-Leucine 2-Amino-4-methylvaleric acid (2S)-alpha-2-Amino-4-methylvaleric acid (2S)-alpha-Leucine Formula: C6H13NO2 L-2-Amino-4methylthiobutyric acid All given names: L-Methionine Methionine L-2-Amino-4methylthiobutyric acid Formula: C5H11NO2S 2-Amino-3-methylvaleric acid Al
- L-Cysteine: symbol qual_LCysteine; KEGG C00097; CHEBI:17561. Original Kegg Entry L-2-Amino-3-mercaptopropionic acid All given names: L-Cysteine L-2-Amino-3-mercaptopropionic acid Formula: C3H7NO2S
- SLC3A2: symbol qual_SLC3A2; KEGG hsa:6520; GeneID 6520; OMIM:158070; Ensembl ENSG00000168003; UniProt P08195 SLC3A2; hgnc HGNC:11026. Original Kegg Entry Description for “SLC3A2, 4F2, 4F2HC, 4T2HC, CD98, CD98HC, MDU1, NACAE”: solute carrier family 3 (activators of dibasic and neutral amino acid transport), member 2
- H+: symbol qual_H; KEGG C00080; CHEBI:15378. Original Kegg Entry Hydron All given names: H+ Hydron Formula: H
- K+: symbol qual_K; KEGG C00238; CHEBI:29103. Original Kegg Entry Potassium ion All given names: Potassium cation K+ Potassium(1+) Potassium ion Formula: K
- CTRB1: symbol qual_CTRB1; KEGG hsa:1504; GeneID 1504; OMIM:118890; Ensembl ENSG00000168925; hgnc HGNC:2521; EC 3.4.21.1. Original Kegg Entry Description for “CTRB1, CTRB, FLJ42412, MGC88037”: chymotrypsinogen B1 (EC:3.4.21.1)
- CTRL: symbol qual_CTRL; KEGG hsa:1506; GeneID 1506; OMIM:118888; Ensembl ENSG00000141086; UniProt P40313 CTRL; hgnc HGNC:2524; EC 3.4.21.-. Original Kegg Entry Description for “CTRL, CTRL1, MGC70821”: chymotrypsin-like (EC:3.4.21.-)
- CELA: symbol qual_CELA; KEGG hsa:10136; KEGG hsa:23436; KEGG hsa:51032; KEGG hsa:63036; GeneID 10136; GeneID 23436; GeneID 51032; GeneID 63036. Original Kegg Entry Description for “CELA3A, ELA3, ELA3A”: chymotrypsin-like elastase family, member 3A (EC:3.4.21.70) Description for “CELA3B, CBPP, E1, EL-1, ELA3B”: chymotrypsin-like elastase family, member 3B (EC:3.4.21.70) Description for “CELA2B, ELA2B, MGC142100, MGC142102, MGC97052”: chymotrypsin-like elastase family, member 2B (EC:3.4.21.71) Description for “CELA2A, ELA2A, PE-1”: chymotrypsin-like elastase family, member 2A (EC:3.4.21.71)
- CPA: symbol qual_CPA; KEGG hsa:1357; KEGG hsa:1358; KEGG hsa:1359; GeneID 1357; GeneID 1358; GeneID 1359; OMIM:114850; OMIM:600688. Original Kegg Entry Description for “CPA1, CPA”: carboxypeptidase A1 (pancreatic) (EC:3.4.17.1) Description for “CPA2”: carboxypeptidase A2 (pancreatic) (EC:3.4.17.15) Description for “CPA3, MC-CPA”: carboxypeptidase A3 (mast cell) (EC:3.4.17.1)
- CPB: symbol qual_CPB; KEGG hsa:1360; KEGG hsa:1361; GeneID 1360; GeneID 1361; OMIM:114852; OMIM:603101; Ensembl ENSG00000153002; Ensembl ENSG00000080618. Original Kegg Entry Description for “CPB1, CPB, DKFZp779K1333, PASP, PCPB”: carboxypeptidase B1 (tissue) (EC:3.4.17.2) Description for “CPB2, CPU, PCPB, TAFI”: carboxypeptidase B2 (plasma)
- PGA: symbol qual_PGA; KEGG hsa:5222; KEGG hsa:643834; KEGG hsa:643847; GeneID 5222; GeneID 643834; GeneID 643847; OMIM:169730; OMIM:169710. Original Kegg Entry Description for “PGA5, PGA3, PGA4”: pepsinogen 5, group I (pepsinogen A) (EC:3.4.23.1) Description for “PGA3, DKFZp666J2410, PGA4, PGA5”: pepsinogen 3, group I (pepsinogen A) (EC:3.4.23.1) Description for “PGA4, FLJ58952, FLJ77962, PGA3, PGA5”: pepsinogen 4, group I (pepsinogen A) (EC:3.4.23.1)
- SLC9A3: symbol qual_SLC9A3; KEGG hsa:6550; GeneID 6550; OMIM:182307; Ensembl ENSG00000066230; UniProt P48764 SLC9A3; hgnc HGNC:11073. Original Kegg Entry Description for “SLC9A3, MGC126718, MGC126720, NHE3”: solute carrier family 9 (sodium/hydrogen exchanger), member 3
- KCN: symbol qual_KCN; KEGG hsa:10008; KEGG hsa:3769; KEGG hsa:3783; KEGG hsa:3784; KEGG hsa:8645; GeneID 10008; GeneID 3769; GeneID 3783. Original Kegg Entry Description for “KCNE3, DKFZp781H21101, HOKPP, HYPP, MGC102685, MGC129924, MiRP2”: potassium voltage-gated channel, Isk-related family, member 3 Description for “KCNJ13, KIR1.4, KIR7.1, LCA16, MGC33328, SVD”: potassium inwardly-rectifying channel, subfamily J, member 13 Description for “KCNN4, IK1, IKCA1, KCA4, KCa3.1, SK4, hIKCa1, hKCa4, hSK4”: potassium intermediate/small conductance calcium-activated channel, subfamily N, member 4 Description for “KCNQ1, ATFB1, ATFB3, FLJ26167, JLNS1, KCNA8, KCNA9, KVLQT1, Kv1.9, Kv7.1, LQT, LQT1, RWS, SQT2, WRS”: potassium voltage-gated
- L-Asp: symbol qual_LAsp_1; KEGG C00049; KEGG C00025; KEGG C00082; KEGG C00097; CHEBI:17053; CHEBI:16015; CHEBI:17895; CHEBI:17561. Original Kegg Entry L-Asp All given names: L-Aspartate L-Aspartic acid 2-Aminosuccinic acid L-Asp Formula: C4H7NO4 Glutamate All given names: L-Glutamate L-Glutamic acid L-Glutaminic acid Glutamate Formula: C5H9NO4 Tyrosine All given names: L-Tyrosine (S)-3-(p-Hydroxyphenyl)alanine (S)-2-Amino-3-(p-hydroxyphenyl)propionic acid Tyrosine Formula: C9H11NO3 L-2-Amino-3-mercaptopropionic acid All given names: L-Cysteine L-2-Amino-3-mercaptopropionic acid Formula: C3H7NO2S
- L-Leucine: symbol qual_LLeucine; KEGG C00064; KEGG C00073; KEGG C00123; CHEBI:18050; CHEBI:16643; CHEBI:15603. Original Kegg Entry L-2-Aminoglutaramic acid All given names: L-Glutamine L-2-Aminoglutaramic acid Formula: C5H10N2O3 L-2-Amino-4methylthiobutyric acid All given names: L-Methionine Methionine L-2-Amino-4methylthiobutyric acid Formula: C5H11NO2S (2S)-alpha-Leucine All given names: L-Leucine 2-Amino-4-methylvaleric acid (2S)-alpha-2-Amino-4-methylvaleric acid (2S)-alpha-Leucine Formula: C6H13NO2
- Gly: symbol qual_Gly_3; KEGG C00037; KEGG C00041; KEGG C00183; KEGG C00123; KEGG C00073; KEGG C00407; KEGG C00148; KEGG C00079. Original Kegg Entry Gly All given names: Glycine Aminoacetic acid Gly Formula: C2H5NO2 L-alpha-Alanine All given names: L-Alanine L-2-Aminopropionic acid L-alpha-Alanine Formula: C3H7NO2 2-Amino-3-methylbutyric acid All given names: L-Valine 2-Amino-3-methylbutyric acid Formula: C5H11NO2 (2S)-alpha-Leucine All given names: L-Leucine 2-Amino-4-methylvaleric acid (2S)-alpha-2-Amino-4-methylvaleric acid (2S)-alpha-Leucine Formula: C6H13NO2 L-2-Amino-4methylthiobutyric acid All given names: L-Methionine Methionine L-2-Amino-4methylthiobutyric acid Formula: C5H11NO2S 2-Amino-3-methylvaleric acid Al
- SLC36A1: symbol qual_SLC36A1; KEGG hsa:206358; GeneID 206358; OMIM:606561; Ensembl ENSG00000123643; UniProt Q7Z2H8 SLC36A1; UniProt Q1LZ56 SLC36A1; hgnc HGNC:18761. Original Kegg Entry Description for “SLC36A1, Dct1, LYAAT1, PAT1, TRAMD3”: solute carrier family 36 (proton/amino acid symporter), member 1
- Gly: symbol qual_Gly_4; KEGG C00148; KEGG C00037; KEGG C00099; CHEBI:17203; CHEBI:15428; CHEBI:16958. Original Kegg Entry 2-Pyrrolidinecarboxylic acid All given names: L-Proline 2-Pyrrolidinecarboxylic acid Formula: C5H9NO2 Gly All given names: Glycine Aminoacetic acid Gly Formula: C2H5NO2 3-Aminopropanoate All given names: beta-Alanine 3-Aminopropionic acid 3-Aminopropanoate Formula: C3H7NO2
- L-Arg: symbol qual_LArg_2; KEGG C00062; KEGG C00047; KEGG C00135; CHEBI:16467; CHEBI:18019; CHEBI:15971. Original Kegg Entry L-Arg All given names: L-Arginine (S)-2-Amino-5-guanidinovaleric acid L-Arg Formula: C6H14N4O2 2,6-Diaminohexanoic acid All given names: L-Lysine Lysine acid 2,6-Diaminohexanoic acid Formula: C6H14N2O2 (S)-alpha-Amino-1H-imidazole-4-propionic acid All given names: L-Histidine (S)-alpha-Amino-1H-imidazole-4-propionic acid Formula: C6H9N3O2
- SLC8A: symbol qual_SLC8A; KEGG hsa:6543; KEGG hsa:6546; KEGG hsa:6547; GeneID 6543; GeneID 6546; GeneID 6547; OMIM:601901; OMIM:182305. Original Kegg Entry Description for “SLC8A2, NCX2”: solute carrier family 8 (sodium/calcium exchanger), member 2 Description for “SLC8A1, DKFZp779F0871, FLJ37694, FLJ43417, MGC119581, NCX1”: solute carrier family 8 (sodium/calcium exchanger), member 1 Description for “SLC8A3, NCX3”: solute carrier family 8 (sodium/calcium exchanger), member 3
- Ca2+: symbol qual_Ca2; KEGG C00076; CHEBI:29108. Original Kegg Entry Calcium ion All given names: Calcium cation Ca2+ Calcium(2+) Calcium ion Formula: Ca
- ACE2: symbol qual_ACE2; KEGG hsa:1803; KEGG hsa:4224; KEGG hsa:4225; KEGG hsa:4311; KEGG hsa:5547; KEGG hsa:59272; KEGG hsa:7512; GeneID 1803. Original Kegg Entry Description for “DPP4, ADABP, ADCP2, CD26, DPPIV, TP103”: dipeptidyl-peptidase 4 (EC:3.4.14.5) Description for “MEP1A, PPHA”: meprin A, alpha (PABA peptide hydrolase) (EC:3.4.24.18) Description for “MEP1B”: meprin A, beta (EC:3.4.24.63) Description for “MME, CALLA, CD10, DKFZp686O16152, MGC126681, MGC126707, NEP, SFE”: membrane metallo-endopeptidase (EC:3.4.24.11) Description for “PRCP, HUMPCP, MGC2202, PCP”: prolylcarboxypeptidase (angiotensinase C) Description for “ACE2, ACEH, DKFZp434A014”: angiotensin I converting enzyme (peptidyl-dipeptidase A) 2 (EC:3.4.17.23) Descrip
- Gastric acid secretion: symbol qual_Gastric_acid_secretion; KEGG hsa04971; GO:0001696. Original Kegg Entry Gastric acid secretion - Homo sapiens (human)
- ELN: symbol qual_ELN; KEGG hsa:2006; GeneID 2006; OMIM:130160; Ensembl ENSG00000049540; UniProt P15502 ELN; UniProt B3KRT8; hgnc HGNC:3327. Original Kegg Entry Description for “ELN, FLJ38671, FLJ43523, SVAS, WBS, WS”: elastin
- COL: symbol qual_COL; KEGG hsa:1277; KEGG hsa:1278; KEGG hsa:1280; KEGG hsa:1281; KEGG hsa:1282; KEGG hsa:1284; KEGG hsa:1286; KEGG hsa:1287. Original Kegg Entry Description for “COL1A1, OI4”: collagen, type I, alpha 1 Description for “COL1A2, OI4”: collagen, type I, alpha 2 Description for “COL2A1, ANFH, AOM, COL11A3, MGC131516, SEDC”: collagen, type II, alpha 1 Description for “COL3A1, EDS4A, FLJ34534”: collagen, type III, alpha 1 Description for “COL4A1, arresten”: collagen, type IV, alpha 1 Description for “COL4A2, DKFZp686I14213, FLJ22259”: collagen, type IV, alpha 2 Description for “COL4A4, CA44”: collagen, type IV, alpha 4 Description for “COL4A5, ASLN, ATS, CA54, MGC167109, MGC42377”: collagen, type IV, alpha 5 Description f
- Butyrate: symbol qual_Butyrate; KEGG C00246; CHEBI:30772. Original Kegg Entry Butyric acid All given names: Butanoic acid Butanoate Butyrate Butyric acid Formula: C4H8O2
- Propanoate: symbol qual_Propanoate; KEGG C00163; CHEBI:30768. Original Kegg Entry Propionic acid All given names: Propanoate Propionate Propanoic acid Propionic acid Formula: C3H6O2
- Acetate: symbol qual_Acetate; KEGG C00033; CHEBI:15366. Original Kegg Entry Ethanoic acid All given names: Acetate Acetic acid Ethanoic acid Formula: C2H4O2
- Isobutyrate: symbol qual_Isobutyrate; KEGG C02632; CHEBI:16135. Original Kegg Entry Isobutyrate All given names: 2-Methylpropanoate 2-Methylpropanoic acid Isobutyric acid Isobutanoate Dimethylacetic acid Isobutyrate Formula: C4H8O2
- Isovalerate: symbol qual_Isovalerate; KEGG C08262; CHEBI:28484. Original Kegg Entry Isovalerate All given names: 3-Methylbutanoic acid Isovaleric acid Isovalerate Formula: C5H10O2
- 2-Methylbutyrate: symbol qual_SId_Methylbutyrate; KEGG C18319. Original Kegg Entry 2-Methylbutyric acid All given names: 2-Methylbutyrate 2-Methylbutyric acid Formula: C5H10O2
- Branched chain fatty acid: symbol qual_Branched_chain_fatty_acid; KEGG C05996; CHEBI:35819. Original Kegg Entry Branched chain fatty acid
- CO2: symbol qual_CO2; KEGG C00011; CHEBI:16526. Original Kegg Entry Carbon dioxide All given names: CO2 Carbon dioxide Formula: CO2
- H2: symbol qual_H2; KEGG C00282; CHEBI:18276. Original Kegg Entry H2 All given names: Hydrogen H2 Formula: H2
- Methane: symbol qual_Methane; KEGG C01438; CHEBI:16183. Original Kegg Entry Methane Formula: CH4
- NH3: symbol qual_NH3; KEGG C00014; CHEBI:16134. Original Kegg Entry Ammonia All given names: NH3 Ammonia Formula: NH3
- Tyramine: symbol qual_Tyramine; KEGG C00483; KEGG C00388; KEGG C01746; KEGG C01672; KEGG C00134; CHEBI:15760; CHEBI:18295; CHEBI:18049. Original Kegg Entry 2-(p-Hydroxyphenyl)ethylamine All given names: Tyramine 2-(p-Hydroxyphenyl)ethylamine Formula: C8H11NO 2-(4-Imidazolyl)ethylamine All given names: 1H-Imidazole-4-ethanamine Histamine 2-(4-Imidazolyl)ethylamine Formula: C5H9N3 Hexahydropyridine All given names: Piperidine Azacyclohexane Hexahydropyridine Formula: C5H11N Pentamethylenediamine All given names: Cadaverine 1,5-Pentanediamine 1,5-Diaminopentane Pentamethylenediamine Formula: C5H14N2 Butane-1,4-diamine All given names: Putrescine 1,4-Butanediamine 1,4-Diaminobutane Tetramethylenediamine Butane-1,4-diamine Formula:
- Phenol: symbol qual_Phenol; KEGG C00146; KEGG C01468; CHEBI:15882; CHEBI:17847. Original Kegg Entry Phenylic acid All given names: Phenol Benzenol Hydroxybenzene Phenic acid Phenylic acid Formula: C6H6O 4-Methylphenol All given names: 4-Cresol p-Cresol 4-Hydroxytoluene 4-Methylphenol Formula: C7H8O
- Indole: symbol qual_Indole; KEGG C00463; CHEBI:16881. Original Kegg Entry 2,3-Benzopyrrole All given names: Indole 2,3-Benzopyrrole Formula: C8H7N
- SLC16A10: symbol qual_SLC16A10; KEGG hsa:117247; GeneID 117247; OMIM:607550; Ensembl ENSG00000112394; UniProt Q8TF71 SLC16A10; hgnc HGNC:17027. Original Kegg Entry Description for “SLC16A10, PRO0813, TAT1”: solute carrier family 16, member 10 (aromatic amino acid transporter)
- Tyrosine: symbol qual_Tyrosine; KEGG C00079; KEGG C00082; KEGG C00078; CHEBI:17295; CHEBI:17895; CHEBI:16828. Original Kegg Entry (S)-alpha-Amino-beta-phenylpropionic acid All given names: L-Phenylalanine (S)-alpha-Amino-beta-phenylpropionic acid Formula: C9H11NO2 Tyrosine All given names: L-Tyrosine (S)-3-(p-Hydroxyphenyl)alanine (S)-2-Amino-3-(p-hydroxyphenyl)propionic acid Tyrosine Formula: C9H11NO3 (S)-alpha-Amino-beta-(3-indolyl)-propionic acid All given names: L-Tryptophan Tryptophan (S)-alpha-Amino-beta-(3-indolyl)-propionic acid Formula: C11H12N2O2
- HCl: symbol qual_HCl; KEGG C01327; CHEBI:17883. Original Kegg Entry Hydrochloride All given names: Hydrochloric acid HCl Hydrogen chloride Hydrochloride Formula: HCl
- Tyrosine metabolism: symbol qual_Tyrosine_metabolism; KEGG ko00350; GO:0006570; EC 1.13.11.27; EC 1.1.1.90; EC 1.4.3.4; EC 1.4.3.2; EC 2.6.1.57; EC 1.13.11.5. Original Kegg Entry Tyrosine metabolism
- Valine, leucine and isoleucine degradation: symbol qual_Valine_leucine_and_isoleucine_degradation; KEGG ko00280; GO:0006550; GO:0006552; GO:0006574; EC 1.1.1.211; EC 1.2.4.4; EC 1.4.3.2; EC 1.4.1.9. Original Kegg Entry Valine, leucine and isoleucine degradation
- Tryptophan metabolism: symbol qual_Tryptophan_metabolism; KEGG ko00380; GO:0006568; GO:0009851; EC 2.8.2.-; EC 1.14.13.-; EC 1.4.3.4; EC 1.13.12.3; EC 1.4.3.2. Original Kegg Entry Tryptophan metabolism
- Alanine, aspartate and glutamate metabolism: symbol qual_Alanine_aspartate_and_glutamate_metabolism; KEGG hsa00250; GO:0006522; GO:0006531; GO:0006536. Original Kegg Entry Alanine, aspartate and glutamate metabolism - Homo sapiens (human)
- Serine: symbol qual_Serine; KEGG C00041; KEGG C00065; KEGG C00097; KEGG C00188; KEGG C00064; CHEBI:16977; CHEBI:17115; CHEBI:17561. Original Kegg Entry L-alpha-Alanine All given names: L-Alanine L-2-Aminopropionic acid L-alpha-Alanine Formula: C3H7NO2 Serine All given names: L-Serine L-2-Amino-3-hydroxypropionic acid L-3-Hydroxy-alanine Serine Formula: C3H7NO3 L-2-Amino-3-mercaptopropionic acid All given names: L-Cysteine L-2-Amino-3-mercaptopropionic acid Formula: C3H7NO2S 2-Amino-3-hydroxybutyric acid All given names: L-Threonine 2-Amino-3-hydroxybutyric acid Formula: C4H9NO3 L-2-Aminoglutaramic acid All given names: L-Glutamine L-2-Aminoglutaramic acid Formula: C5H10N2O3

Logical rules
- PGA: 
   inputs: HCl (activates)